EC 2.3.1.212: benzalacetone synthase (BRENDA)
Reaction: 4-coumaroyl-CoA + malonyl-CoA + H2O = 2 CoA + 4-hydroxybenzalacetone + 2 CO2
Class: Transferases > Acyltransferases > Transferring groups other than aminoacyl groups
Synonyms: bAS, HsPKS3, PKS1, RinPKS1, RiPKS4, RpBAS
BRENDA pathways: phenylpropanoid biosynthesis
MetaCyc pathways: raspberry ketone biosynthesis; resveratrol biosynthesis

Protein in Rheum palmatum: studied in [Morita 2010]; BAS (Q94FV7) [Morita 2008, Abe 2007, Shimokawa 2010, Abe 2001, Shimokawa 2012, Abe 2003, Abe 2002, Abe 2006, Wang 2019, Lee 2016]
Reaction and mechanism in Rheum palmatum: 4-coumaroyl-CoA + malonyl-CoA + H2O = 2 CoA + 4-hydroxybenzalacetone + 2 CO2 (the enzyme shows remarkable substrate tolerance and catalytic versatility, structure-function relationship and functional diversity of type III PKS enzymes, the enzyme catalytic mechanism for the thioester bond cleavage of the enzyme-bound diketide intermediate and the decarboxylation reaction to produce benzalacetone involves Cys164, His33, and Asn336, overview. RpBAS initially accepts the aminoacyl-CoA as a starter, and then recruits malonyl-CoA for a Claisen condensation to generate the gamma-amino-beta-ketothioester. The free gamma-amino group of the enzyme-bound intermediate can cleave the thioester bond, with concomitant intramolecular lactamization) [Shimokawa 2012]
Natural substrates and products in Rheum palmatum: 4-coumaroyl-CoA + malonyl-CoA + H2O -> 2 CoA + 4-hydroxybenzalacetone + 2 CO2 [Morita 2008, Abe 2007, Shimokawa 2010, Abe 2001, Shimokawa 2012, Abe 2003, Abe 2002, Abe 2006]
Substrates and products in Rheum palmatum: 4-coumaroyl-CoA + malonyl-CoA + H2O -> 2 CoA + 4-hydroxybenzalacetone + 2 CO2 (one-step decarboxylative condensation of 4-coumaroyl-CoA with malonyl-CoA to produce the diketide 4-(4-hydroxyphenyl)-but-3-en-2-one) [Morita 2008]; 4-coumaroyl-CoA + malonyl-CoA + H2O -> 2 CoA + 4-hydroxybenzalacetone + 2 CO2 (a one-step decarboxylative condensation at pH 8.0; product: i.e. 4-(4-hydroxyphenyl)but-3-en-2-one) [Abe 2007]; 4-coumaroylCoA + 2 malonyl-CoA + H2O -> 2 CoA + bisnoryangonin + 2 CO2 (wild-type and mutant BAS all afford the triketide pyrone bisnoryangonin after two condensations with malonyl-CoA at acidic pH 6.0) [Abe 2007]; the wild-type enzyme also shows formation of benzalacetone, bisnoryangonin, and naringenin chalcone from 4-coumaroyl-CoA and malonyl-CoA as substrates, cf. EC 2.3.1.74, as well as formation of triacetic acid lactone, 5,7-dihydroxy-2-methylchromone, and 2,7-dihydroxy-5-[(4-hydroxy-2-oxo-2H-pyran-6-yl)methyl]-2-methyl-2,3-dihydro-4H-chromen-4-one (SEK4) and 2,7-dihydroxy-5-[(4-hydroxy-2-oxo-2H-pyran-6-yl)methyl]-5-methyl-2,3-dihydro-4H-chromen-4-one (SEK4b), from malonyl-CoA as a substrate, mechanisms, overview [Abe 2007]; 4-coumaroyl-CoA + malonyl-CoA + H2O -> 2 CoA + 4-hydroxybenzalacetone + 2 CO2 (BAS catalyzes the decarboxylative coupling of 4-coumaroyl-CoA with malonyl-CoA to produce the diketide benzalacetone) [Shimokawa 2010]; 4-coumaroylCoA + 2 malonyl-CoA + H2O -> 2 CoA + bisnoryangonin + 2 CO2 [Shimokawa 2010]; the recombinant enzyme expressed in Escherichia coli efficiently affords benzalacetone as a single product from 4-coumaroyl-CoA and malonyl-CoA. BAS does not accept hexanoyl-CoA, isobutyryl-CoA, isovaleryl-CoA, and acetyl-CoA as a substrates. No conversion of 3-(4-hydroxyphenyl)propionyl-CoA to 4-(4-hydroxyphenyl)butan-2-one [Abe 2001]; 3 (2RS)-methylmalonyl-CoA + H2O -> 6-ethyl-4-hydroxy-3,5-dimethyl-2-pyrone + ? (product: a methylated C9 triketide) [Shimokawa 2012]; 4-coumaroyl-CoA + (2RS)-methylmalonyl-CoA + H2O -> 2 CoA + 1-(4-hydroxyphenyl)pent-1-en-3-one + 2 CO2 (product: an unnatural novel diketide) [Shimokawa 2012]; D-phenylalanyl-CoA + malonyl-CoA -> ? [Shimokawa 2012]; D-tryptophanyl-CoA + malonyl-CoA -> ? [Shimokawa 2012]; L-phenylalanyl-CoA + malonyl-CoA -> ? (product: the enzyme produces a 1:10 mixture of two products from L-phenylalanyl-CoA and malonyl-CoA. The minor product is a tetramic acid monomer, the major product is a tetramic acid dimer) [Shimokawa 2012]; L-tryptophanyl-CoA + malonyl-CoA -> ? [Shimokawa 2012]
Substrates and products in Rheum palmatum: RpBAS also accepts a series of aminoacyl-CoA thioesters as starter substrates, and catalyzes their condensation with one molecule of malonyl-CoA to produce the tetramic acid (2,4-pyrrolidinedione)derivatives. RpBAS also accepts (2RS)-methylmalonyl-CoA as the only substrate to produce a methylated C9 triketide, 6-ethyl-4-hydroxy-3,5-dimethyl-2-pyrone, as a single product from three molecules of (2RS)-methylmalonyl-CoA. Substrate specificity, overview [Shimokawa 2012]; N-methylanthraniloyl-CoA + (2RS)-methylmalonyl-CoA -> 4-hydroxy-1,3-dimethyl-2(1H)-quinolone + ? [Shimokawa 2012]; 4-coumaroyl-CoA + methylmalonyl-CoA + H2O -> 2 CoA + 1-(4-hydroxyphenyl)pent-1-en-3-one + 2 CO2 (one-step decarboxylative condensation of the two substrates) [Abe 2002]; no activity with succinyl-CoA [Abe 2002]; 4-coumaroyl-CoA + malonyl-CoA + H2O -> 2 CoA + 4-hydroxybenzalacetone + 2 CO2 (one-step condensation) [Abe 2006]; anthraniloyl-CoA + malonyl-CoA + H2O -> 4-hydroxy-1,3-dimethyl-2(1H)-quinolone + ? [Abe 2006]; anthraniloyl-CoA + methylmalonyl-CoA + H2O -> ? [Abe 2006]; the enzyme reaction with the anthraniloyl-CoA proceeds without the decarboxylation step, and the amide formation immediately follows the condensation reactions of N-methylanthraniloyl-CoA (or anthraniloyl-CoA) and malonyl-CoA (or methylmalonyl-CoA), mechanism, overview [Abe 2006]; N-methylanthraniloyl-CoA + 3 malonyl-CoA + H2O -> 1,3-dihydroxy-N-methylacridone + ? [Abe 2006]; N-methylanthraniloyl-CoA + methylmalonyl-CoA + H2O -> ? [Abe 2006]
KM in Rheum palmatum: steady-state kinetics analysis for benzalacetone-, bisnoryangonin-, and chalcone-forming activities, overview [Shimokawa 2010]; 0.01 mM for 4-coumaroyl-CoA (pH 8.0, 30°C, recombinant wild-type enzyme) [Abe 2001, Abe 2003, Abe 2006]; steady-state enzyme kinetics [Shimokawa 2012]; 0.0033 mM for D-phenylalanyl-CoA (pH 8.0, temperature not specified in the publication) [Shimokawa 2012]; 0.0117 mM for L-phenylalanyl-CoA (pH 8.0, temperature not specified in the publication) [Shimokawa 2012]; 0.0237 mM for N-methylanthraniloyl-CoA (pH 8.0, temperature not specified in the publication) [Shimokawa 2012]; 0.0233 mM for malonyl-CoA (pH 8.0, 30°C, recombinant wild-type enzyme) [Abe 2003]; steady-state enzyme kinetics, overview [Abe 2006]
kcat in Rheum palmatum: 0.0298 s-1 for 4-coumaroyl-CoA (pH 8.0, 30°C, recombinant wild-type enzyme) [Abe 2001, Abe 2003, Abe 2006]; 0.0247 s-1 for N-methylanthraniloyl-CoA (pH 8.0, temperature not specified in the publication) [Shimokawa 2012]; 0.135 s-1 for D-phenylalanyl-CoA (pH 8.0, temperature not specified in the publication) [Shimokawa 2012]; 0.463 s-1 for L-phenylalanyl-CoA (pH 8.0, temperature not specified in the publication) [Shimokawa 2012]; 0.0296 s-1 for malonyl-CoA (pH 8.0, 30°C, recombinant wild-type enzyme) [Abe 2003]
kcat/KM in Rheum palmatum: 1.27 mM-1 s-1 for malonyl-CoA (pH 8.0, 30°C, recombinant wild-type enzyme) [Abe 2003]; 2.96 mM-1 s-1 for 4-coumaroyl-CoA (pH 8.0, 30°C, recombinant wild-type enzyme) [Abe 2003]
Function in Rheum palmatum: evolution (the enzyme is a plant-specific type III polyketide synthase of the chalcone synthase (CHS) superfamily) [Morita 2008, Abe 2007, Shimokawa 2012, Abe 2002, Abe 2006]; structure-function relationship, overview [Morita 2008]; pH-dependence of benzalacetone and bisnoryangonin production. Residues Ile214 and Leu215 are responsible for the diketide formation activity, unlike the case of CHS with residues L214 and F215, BAS utilizes an alternative pocket to lock the coumaroyl moiety for the diketide formation reaction, the second active-site Cys is not involved in the enzyme reaction,and Cys197 is not essential for the 4-hydroxybenzalacetone-producing activity, homology modeling [Abe 2007]; evolution (the enzyme is a plant-specific type III polyketide synthase of the chalcone synthase (CHS) superfamily. Comparison of the primary sequences and and secondary structures of BAS and other type III PKSs, overview) [Shimokawa 2010]; structure-function relationship, homology modeling, overview [Shimokawa 2010]; evolution (the enzyme is a plant-specific type III polyketide synthase of the chalcone synthase (CHS) superfamily. Members of the CHS-superfamily enzymes do not form a species-specific cluster, but instead group into subfamilies according to their enzymatic function. BAS lacks the active-site Phe215 residue (numbering in CHS), which has been proposed to help orient substrates and intermediates during the sequential condensation of 4-coumaroyl-CoA with malonyl-CoA in CHS, while the catalytic cysteine-histidine dyad (Cys164-His303) in CHS is well conserved in BAS) [Abe 2001]; physiological function (BAS plays a crucial role in the biosynthesis of pharmaceutically important phenylbutanone glucoside, lindleyin, the active principle of the anti-inflammatory action of the medicinal plant, and it plays a crucial role for the construction of the C6-C4 moiety of a variety of natural products such as medicinally important gingerols in ginger plant) [Abe 2001]; physiological function (pBAS catalyzes the one-step, decarboxylative condensation of 4-coumaroyl-CoA with malonyl-CoA to produce the C6-C4 benzalacetone scaffold) [Shimokawa 2012]; evolution (the enzyme is a plant-specific type III polyketide synthase of the chalcone synthase (CHS) superfamily. BAS lacks the critical residue Phe215, that is important in the polyketide formation reactions, structure-function relationship of the plant type III PKSs, overview. The absence of Phe215 in BAS accounts for the interruption of the polyketide chain elongation at the diketide stage) [Abe 2003]
Function in Rheum palmatum: the absence of Phe215 in BAS accounts for the interruption of the polyketide chain elongation at the diketide stage compared to chalcone synthase, EC 2.3.1.74, structure-function relationship , overview. BAS catalytic residues are Asn336, His303, and Cys164, active site structure, overview [Abe 2003]; physiological function (benzalacetone synthase from Rheum palmatum efficiently catalyzes condensation of N-methylanthraniloyl-CoA (or anthraniloyl-CoA) with malonyl-CoA (or methylmalonyl-CoA) to produce 4-hydroxy-2(1H)-quinolones, a novel alkaloidal scaffold produced by a type III polyketide synthase, PKS. The quinolone alkaloids act as N-methyl-D-aspartate and serotonin 5-HT3 receptor antagonists. Moreover, they are also important intermediates in the chemical synthesis of alkaloids) [Abe 2006]
Variants in Rheum palmatum: C197G (site-directed mutagenesis, the mutant shows an unaltered product pattern compared to the wild-type enzyme) [Abe 2007]; C197T (site-directed mutagenesis, the mutant shows an unaltered product pattern compared to the wild-type enzyme) [Abe 2007]; G256L (site-directed mutagenesis, the mutant shows 50% reduced activity but an unaltered product pattern compared to the wild-type enzyme) [Abe 2007]; I214L/L215F (site-directed mutagenesis, the mutant restores chalcone-forming activity) [Abe 2007]; formation of other products such as a tetraketide pyrone 4-coumaroyltriacetic acid lactone or naringenin chalcone is not detected for all the mutant enzymes [Abe 2007]; S338V (site-directed mutagenesis, the mutant shows 2fold increased activity but an unaltered product pattern compared to the wild-type enzyme) [Abe 2007]; L132A (site-directed mutagenesis, the substitution expands the product chain length to produce 4-coumaroyltriacetic acid lactone after three condensations with malonyl-CoA, but without the formation of the aromatic ring system) [Shimokawa 2010]; L132C (site-directed mutagenesis, the substitution expands the product chain length to produce 4-coumaroyltriacetic acid lactone after three condensations with malonyl-CoA, but without the formation of the aromatic ring system) [Shimokawa 2010]; L132F (site-directed mutagenesis, replacement of Leu132 with bulky aromatic residues, Phe, Tyr and Trp, causes a 1.2fold increase in the benzalacetone-forming activity at pH 8.0, whereas the bisnoryangonin-forming activity is retained or significantly decreased at pH 6.5) [Shimokawa 2010]; L132G (site-directed mutagenesis, no altered activity compared to the wild-type enzyme) [Shimokawa 2010]; L132P (site-directed mutagenesis, the L132P mutant exhibits drastically decreased benzalacetone- and bisnoryangonin-forming activities) [Shimokawa 2010]; L132S (site-directed mutagenesis, the substitution expands the product chain length to produce 4-coumaroyltriacetic acid lactone after three condensations with malonyl-CoA, but without the formation of the aromatic ring system) [Shimokawa 2010]; L132T (site-directed mutagenesis, the chalcone-forming L132T mutant shows broad substrate specificity. It accepts benzoyl-CoA as the starter substrate to produce a trace amount of 2,4,6-trihydroxybenzophenone, after condensations of benzoyl-CoA with three molecules of malonyl-CoA, along with benzoate-primed triketide and tetraketide pyrones as major products) [Shimokawa 2010]
Variants in Rheum palmatum: L132T/I214L/L215F (site-directed mutagenesis, the triple mutation does not improve the chalcone-forming activity, but instead results in a significant loss of activity) [Shimokawa 2010]; L132W (site-directed mutagenesis, replacement of Leu132 with bulky aromatic residues, Phe, Tyr and Trp, blocks the entrance of the coumaroyl binding pocket and causes a 1.2fold increase in the benzalacetone-forming activity at pH 8.0, whereas the bisnoryangonin-forming activity is retained or significantly decreased at pH 6.5) [Shimokawa 2010]; L132Y (site-directed mutagenesis, replacement of Leu132 with bulky aromatic residues, Phe, Tyr and Trp, causes a 1.2fold increase in the benzalacetone-forming activity at pH 8.0, whereas the bisnoryangonin-forming activity is retained or significantly decreased at pH 6.5) [Shimokawa 2010]; the single amino acid substitution L132T restores the chalcone-forming activity of chalcone synthase, EC 2.3.1.74, in BAS, probably due to restoration of the coumaroyl binding pocket in the active-site cavity, whereas the Ala, Ser, and Cys substitutions expand the product chain length to produce 4-coumaroyltriacetic acid lactone after three condensations with malonyl-CoA, but without the formation of the aromatic ring system [Shimokawa 2010]; I214L/L215F (site-directed mutagenesis, the mutation restores the active site residues of chalcone synthase, the mutant shows chalcone-forming activity, EC 2.3.1.74. The mutant enzyme thus exhibits 36fold decreases in kcat/Km for 4-coumaroyl-CoA and 20fold decreases in kcat/Km for malonyl-CoA compared with wild-type BAS, kinetics of chalcone naringenin-forming activity at pH 6.5, overview) [Abe 2003]
Subunits in Rheum palmatum: homodimer (2 * 43000, SDS-PAGE) [Morita 2008]; structure-function relationship, overview [Morita 2008]; homology modeling, overview [Abe 2007]; x * 42223, sequence calculation [Abe 2001]; three-dimensional homology modeling, structure-function relationship , overview [Abe 2003]
Molecular weight in Rheum palmatum: 43000 Da (2 * 43000, SDS-PAGE) [Morita 2008]; 83000 Da (gel filtration) [Morita 2008]; 42223 Da (x * 42223, sequence calculation) [Abe 2001]
pH optimum in Rheum palmatum: 6 (maximum for bisnoryangonin formation activity) [Abe 2007]; 8 (maximum for benalacetone formation activity) [Abe 2007]; 8 (the reaction is highly pH-dependent) [Shimokawa 2010]; 8-8.8 [Abe 2001]; 8-8.5 [Shimokawa 2012, Abe 2006]; 8 [Abe 2003]
Temperature optimum in Rheum palmatum: 30 °C (assay at) [Abe 2001, Abe 2003, Abe 2006]
Crystal structure in Rheum palmatum: purified enzyme, sitting drop vapour diffusion method, mixing of 500 nl of protein solution containing 20 mg/ml protein in 20 mM HEPES-NaOH, pH 7.5, 100 mM NaCl, and 2 mM DTT, with 500 nl of reservoir solution containing 100 mM MES-NaOH, pH 6.5, 15% w/v PEG 8000, and 200 mM potassium thiocyanate, and equilibration against 0.1 ml of reservoir solution, 3 days, cryoprotection by 20% v/v glycerol in reservoir solution, X-ray diffraction structure determination and analysis at 1.8 A resolution [Morita 2008]
Cloning in Rheum palmatum: sequence comparison [Abe 2007]; DNA and amino acid sequence determination and analysis, phylogenetic tree, expression of His-tagged wild-type and mutant enzymes in Escherichia coli [Abe 2001]; expression in Escherichia coli [Shimokawa 2012]
Purification in Rheum palmatum: recombinant His-tagged wild-type and mutant enzymes from Escherichia coli by nickel affinity chromatography and gel filtration [Abe 2001]
Application in Rheum palmatum: synthesis (possibility of peparation of tetramic acids from various amino acids through the enzyme) [Shimokawa 2012]; synthesis (a heterologous pathway to produce raspberry ketone from p-coumaric acid, including 4-coumarate:CoA ligase (4CL), benzalacetone synthase (BAS), and raspberry ketone/zingerone synthase (RZS1) from plants, is assembled in Escherichia coli. Raspberry ketone is an important ingredient in the flavor and fragrance industries. Engineered strain CZ-8 which cooverexpresses At4CL1, RpBAS, and RiRZS1 achieves levels of 90.97 mg/l of raspberry ketone) [Wang 2019]; synthesis (a de novo pathway for the production of raspberry ketone is assembled using four heterologous genes, encoding phenylalanine/tyrosine ammonia lyase, cinnamate-4-hydroxlase, coumarate-CoA ligase and benzalacetone synthase, in an industrial strain of Saccharomyces cerevisiae. It is possible to produce sensorially-relevant quantities of raspberry ketone in the industrial heterologous host) [Lee 2016]
Names used in Rheum palmatum: bAS [Morita 2008, Abe 2007, Shimokawa 2010, Abe 2001, Shimokawa 2012, Abe 2003, Abe 2002, Abe 2006]; RpBAS [Wang 2019, Lee 2016]

Protein in Rubus idaeus: PKS4 (B0LDU5) [Zheng 2008]; studied in [Kumar 2003, Borejsza-Wysocki 1996]; PKS1 (Q9AU11) [Guo 2017]
Natural substrates and products in Rubus idaeus: 4-coumaroyl-CoA + malonyl-CoA + H2O -> 2 CoA + 4-hydroxybenzalacetone + 2 CO2 [Zheng 2008, Kumar 2003, Borejsza-Wysocki 1996]
Substrates and products in Rubus idaeus: 5-hydroxyferuloyl-CoA + malonyl-CoA + H2O -> ? [Zheng 2008]; caffeoyl-CoA + malonyl-CoA + H2O -> ? [Zheng 2008]; cinnamoyl-CoA + malonyl-CoA + H2O -> ? [Zheng 2008]; feruloyl-CoA + malonyl-CoA + H2O -> 2 CoA + (3E)-4-(4-hydroxy-3-methoxyphenyl)but-3-en-2-one + 2 CO2 [Zheng 2008]; RiPKS4 is a bifunctional polyketide synthase producing both 4-hydroxybenzalacetone and naringenin chalcone, the latter by reaction of chalcone synthase, EC 2.3.1.74. The recombinant RiPKS4 protein, like the native protein from raspberry fruits accepts 4-coumaryl-CoA and ferulyl-CoA as starter substrates and catalyzes the formation of both naringenin chalcone, 4-hydroxy-benzalacetone, and 3-methoxy-4-hydroxy-benzalacetone. The activity of RiPKS4 is higher with ferulyl-CoA than with 4-coumaryl-CoA [Zheng 2008]; sinapoyl-CoA + malonyl-CoA + H2O -> ? [Zheng 2008]; 4-coumaroyl-CoA + malonyl-CoA + H2O -> 2 CoA + 4-hydroxybenzalacetone + 2 CO2 (high activity with 4-coumaroyl-CoA) [Borejsza-Wysocki 1996]; 5-hydroxyferuloyl-CoA + malonyl-CoA + H2O -> 2 CoA + ? + 2 CO2 [Borejsza-Wysocki 1996]; caffeoyl-CoA + malonyl-CoA + H2O -> 2 CoA + ? + 2 CO2 [Borejsza-Wysocki 1996]; cinnamoyl-CoA + malonyl-CoA + H2O -> 2 CoA + ? + 2 CO2 [Borejsza-Wysocki 1996]; feruloyl-CoA + malonyl-CoA + H2O -> 2 CoA + ? + 2 CO2 (feruloyl-CoA is the best substrate showing 3fold higher activity than 4-coumaroyl-CoA) [Borejsza-Wysocki 1996]; sinapoyl-CoA + malonyl-CoA + H2O -> 2 CoA + ? + 2 CO2 [Borejsza-Wysocki 1996]; 4-coumaroyl-CoA + malonyl-CoA + H2O -> 2 CoA + 4-hydroxybenzalacetone + 2 CO2 (the enzyme effectively yields 4-hydroxybenzalacetone as a dominant product at pH 9.5) [Guo 2017]; 4-coumaroyl-CoA + malonyl-CoA + H2O -> 2 CoA + 4-hydroxybenzalacetone + 2 CO2 (when incubated with 4-coumaroyl-CoA and malonyl-CoA as substrates at pH 7.5, the enzyme catalyzes the formation of naringenin chalcone as a major product, along with 4-hydroxybenzalacetone. At pH 9.5, the enzyme effectively yields 4-hydroxybenzalacetone as a dominant product, along with naringenin chalcone) [Guo 2017]; feruloyl-CoA + malonyl-CoA + H2O -> ? (77% activity compared to 4-coumaroyl-CoA) [Guo 2017]; 4-coumaroyl-CoA and feruloyl-CoA are the only cinnamoyl-CoA derivatives accepted as starter substrates. RinPKS1 does not accept isobutyryl-CoA, isovaleryl-CoA or acetyl-CoA as substrates [Guo 2017]; the enzyme does not accept cinnamoyl-CoA, caffeoyl-CoA, benzoyl-CoA, isobutyryl-CoA, isovaleryl-CoA or acetyl-CoA as substrates [Guo 2017]
KM in Rubus idaeus: 0.001 mM for malonyl-CoA (pH 8.0, 30°C) [Borejsza-Wysocki 1996]; 0.003 mM for 4-coumaroyl-CoA (pH 8.0, 30°C) [Borejsza-Wysocki 1996]; 0.01289 mM for 4-coumaroyl-CoA (at pH 9.5 and 50°C) [Guo 2017]; 0.013 mM for 4-coumaroyl-CoA (pH 7.5, 35°C) [Guo 2017]; 0.041 mM for malonyl-CoA (pH 9.5, 35°C) [Guo 2017]; 0.04117 mM for malonyl-CoA (at pH 9.5 and 50°C) [Guo 2017]
kcat in Rubus idaeus: 0.0077 s-1 for malonyl-CoA (pH 9.5, 35°C) [Guo 2017]; 0.008 s-1 for malonyl-CoA (at pH 9.5 and 50°C) [Guo 2017]; 0.01 s-1 for 4-coumaroyl-CoA (pH 9.5, 35°C) [Guo 2017]; 0.011 s-1 for 4-coumaroyl-CoA (at pH 9.5 and 50°C) [Guo 2017]
kcat/KM in Rubus idaeus: 0.186 mM-1 s-1 for malonyl-CoA (pH 9.5, 35°C) [Guo 2017]; 0.186 mM-1 s-1 for malonyl-CoA (at pH 9.5 and 50°C) [Guo 2017]; 0.84 mM-1 s-1 for 4-coumaroyl-CoA (pH 9.5, 35°C) [Guo 2017]; 0.84 mM-1 s-1 for 4-coumaroyl-CoA (at pH 9.5 and 50°C) [Guo 2017]
Function in Rubus idaeus: evolution (the enzyme is a plant-specific type III polyketide synthase of the chalcone synthase (CHS) superfamily, amino acids C164, F215, H303 and N336 are conserved) [Zheng 2008]; evolution (the enzyme is a plant-specific type III polyketide synthase of the chalcone synthase (CHS) superfamily) [Kumar 2003]; physiological function (the enzyme is a polyketide synthase, PKS, involved in the raspberry flavor and color polyketide-derivatives biosynthetic pathway, developmental regulation of PKS during fruit ripening, overview) [Kumar 2003]; physiological function (4-hydroxybenzalacetone, i.e. 4-hydroxyphenylbutan-2-one, the characteristic aroma compound of raspberries, is synthesized from 4-coumaryl-CoA and malonyl-CoA in a two-step reaction sequence that is catalyzed by benzalacetone synthase and benzalacetone reductase. 4-Hydroxybenzalacetone inhibits mycelial growth of the raspberry pathogen Phytophthora fragariae var. rub) [Borejsza-Wysocki 1996]
Expression in Rubus idaeus: up-regulated (rapid induction of the enzyme in cell suspension cultures upon addition of yeast extract) [Borejsza-Wysocki 1996]
Source tissue in Rubus idaeus: fruit (transcript of RiPKS4 accumulates at a lower level during fruit development in comparison to RiPKS1, the gene transcript is not detected during the early stage 1 for RiPKS4 of fruit development) [Zheng 2008]; fruit (type III polyketide synthases expression patterns during fruit development, overview) [Kumar 2003]; fruit [Borejsza-Wysocki 1996]; leaf [Guo 2017]; leaf (young) [Guo 2017]
Subunits in Rubus idaeus: dimer (2 * 41500, SDS-PAGE) [Borejsza-Wysocki 1996]; homodimer (2 * 43000, SDS-PAGE) [Guo 2017]; homodimer (2 * 42800, calculated from amino acid sequence) [Guo 2017]; homodimer (2 * S43000, SDS-PAGE) [Guo 2017]
Molecular weight in Rubus idaeus: 41500 Da (2 * 41500, SDS-PAGE) [Borejsza-Wysocki 1996]; 83000 Da (gel filtration) [Borejsza-Wysocki 1996]; 42800 Da (calculated from sequence) [Guo 2017]; 43000 Da (SDS-PAGE) [Guo 2017]; 89000 Da (gel filtration) [Guo 2017]
pH optimum in Rubus idaeus: 8 [Borejsza-Wysocki 1996]; 7.5 [Guo 2017]; 9.5 [Guo 2017]
Temperature optimum in Rubus idaeus: 30 °C (assay at) [Borejsza-Wysocki 1996]; 40 °C [Guo 2017]; 50 °C [Guo 2017]
pI in Rubus idaeus: 5.3 (chromatofocusing) [Borejsza-Wysocki 1996]; 6 (calculated from amino acid sequence) [Guo 2017]; 6.04 (calculated from sequence) [Guo 2017]
Cloning in Rubus idaeus: RiPKS4, DNA and amino acid sequence determination and analysis, expression in Escherichia coli strain BL21(DE3)pLYsS [Zheng 2008]; PKS genotyping, gene products RiPKS5, RiPKS6 and RiPKS11 show negligible BAS activity [Kumar 2003]; expressed in Escherichia coli Rosetta-gami (DE3) and BL21-Rosetta (DE3) cells [Guo 2017]; overexpressed in Escherichia coli [Guo 2017]
Purification in Rubus idaeus: recombinant RiPKS4 from Escherichia coli strain BL21(DE3)pLYsS [Zheng 2008]; native enzyme 172fold from fruits by ammonium sulfate fractionation, gel filtration, hydrophobic interaction and anion exchange chromatography, and chromatofocusing [Borejsza-Wysocki 1996]; Ni-NTA column chromatography [Guo 2017]
Names used in Rubus idaeus: RiPKS4 [Zheng 2008]; bAS [Guo 2017]; PKS1 (bifunctional enzyme with both chalcone synthase and benzalacetone synthase activity) [Guo 2017]; RinPKS1 (bifunctional enzyme with both chalcone synthase and benzalacetone synthase activity) [Guo 2017]

Protein in Rubus idaeus Royalty: studied in [Borejsza-Wysocki 1996]
Natural substrates and products in Rubus idaeus Royalty: 4-coumaroyl-CoA + malonyl-CoA + H2O -> 2 CoA + 4-hydroxybenzalacetone + 2 CO2 [Borejsza-Wysocki 1996]
Substrates and products in Rubus idaeus Royalty: 4-coumaroyl-CoA + malonyl-CoA + H2O -> 2 CoA + 4-hydroxybenzalacetone + 2 CO2 (high activity with 4-coumaroyl-CoA) [Borejsza-Wysocki 1996]; 5-hydroxyferuloyl-CoA + malonyl-CoA + H2O -> 2 CoA + ? + 2 CO2 [Borejsza-Wysocki 1996]; caffeoyl-CoA + malonyl-CoA + H2O -> 2 CoA + ? + 2 CO2 [Borejsza-Wysocki 1996]; cinnamoyl-CoA + malonyl-CoA + H2O -> 2 CoA + ? + 2 CO2 [Borejsza-Wysocki 1996]

Protein in Polygonum cuspidatum: studied in [Lu 2013]
Subunits in Polygonum cuspidatum: x * 43000, SDS-PAGE [Lu 2013]
Molecular weight in Polygonum cuspidatum: 43000 Da (x * 43000, SDS-PAGE) [Lu 2013]
Crystal structure in Polygonum cuspidatum: complex between PKS1 and benzalacetone, to 2.0 A resolution, orthorhombic space group P212121, with unit-cell parameters a: 80.23, b: 81.01, c: 122.89 A [Lu 2013]
Cloning in Polygonum cuspidatum: expression in Escherichia coli [Lu 2013]
Names used in Polygonum cuspidatum: PKS1 [Lu 2013]

Protein in Huperzia serrata: studied in [Wang 2016]
Substrates and products in Huperzia serrata: 4-coumaroyl-CoA + malonyl-CoA + H2O -> 2 CoA + 4-hydroxybenzalacetone + 2 CO2 (the enzyme catalyzes the formation of unnatural 2-substituted quinolones and 1,3-diketones via head-to-head condensation of two completely different substrates. The broad range of substrate tolerance of HsPKS3 facilitates accessing structurally diverse 2-substituted quinolones and 1,3-diketones) [Wang 2016]
Names used in Huperzia serrata: HsPKS3 [Wang 2016]

References:
[Zheng 2008] Zheng, D.; Hrazdina, G. Molecular and biochemical characterization of benzalacetone synthase and chalcone synthase genes and their proteins from raspberry (Rubus idaeus L.) (2008), Arch. Biochem. Biophys., 470, 139-145.
[Morita 2010] Morita, H.; Shimokawa, Y.; Tanio, M.; Kato, R.; Noguchi, H.; Sugio, S.; Kohno, T.; Abe, I. A structure-based mechanism for benzalacetone synthase from Rheum palmatum (2010), Proc. Natl. Acad. Sci. USA, 107, 669-673.
[Morita 2008] Morita, H.; Tanio, M.; Kondo, S.; Kato, R.; Wanibuchi, K.; Noguchi, H.; Sugio, S.; Abe, I.; Kohno, T. Crystallization and preliminary crystallographic analysis of a plant type III polyketide synthase that produces benzalacetone (2008), Acta Crystallogr. Sect. F, 64, 304-306.
[Abe 2007] Abe, T.; Morita, H.; Noma, H.; Kohno, T.; Noguchi, H.; Abe, I. Structure function analysis of benzalacetone synthase from Rheum palmatum (2007), Bioorg. Med. Chem. Lett., 17, 3161-3166.
[Shimokawa 2010] Shimokawa, Y.; Morita, H.; Abe, I. Structure-based engineering of benzalacetone synthase (2010), Bioorg. Med. Chem. Lett., 20, 5099-5103.
[Abe 2001] Abe, I.; Takahashi, Y.; Morita, H.; Noguchi, H. Benzalacetone synthase. A novel polyketide synthase that plays a crucial role in the biosynthesis of phenylbutanones in Rheum palmatum (2001), Eur. J. Biochem., 268, 3354-3359.
[Shimokawa 2012] Shimokawa, Y.; Morita, H.; Abe, I. Benzalacetone synthase (2012), Front. Plant Sci., 3, 57.
[Abe 2003] Abe, I.; Sano, Y.; Takahashi, Y.; Noguchi, H. Site-directed mutagenesis of benzalacetone synthase. The role of the Phe215 in plant type III polyketide synthases (2003), J. Biol. Chem., 278, 25218-25226.
[Abe 2002] Abe, I.; Takahashi, Y.; Noguchi, H. Enzymatic formation of an unnatural C6-C5 aromatic polyketide by plant type III polyketide synthases (2002), Org. Lett., 4, 3623-3626.
[Abe 2006] Abe, I.; Abe, T.; Wanibuchi, K.; Noguchi, H. Enzymatic formation of quinolone alkaloids by a plant type III polyketide synthase (2006), Org. Lett., 8, 6063-6065.
[Kumar 2003] Kumar, A.; Ellis, B.E. A family of polyketide synthase genes expressed in ripening Rubus fruits (2003), Phytochemistry, 62, 513-526.
[Borejsza-Wysocki 1996] Borejsza-Wysocki, W.; Hrazdina, G. Aromatic polyketide synthases (purification, characterization, and antibody development to benzalacetone synthase from raspberry fruits) (1996), Plant Physiol., 110, 791-799.
[Lu 2013] Lu, H.; Yang, M.; Liu, C.; Lu, P.; Cang, H.; Ma, L. Protein preparation, crystallization and preliminary X-ray analysis of Polygonum cuspidatum bifunctional chalcone synthase/benzalacetone synthase (2013), Acta Crystallogr. Sect. F, 69, 871-875.
[Wang 2019] Wang, C.; Zheng, P.; Chen, P. Construction of synthetic pathways for raspberry ketone production in engineered Escherichia coli (2019), Appl. Microbiol. Biotechnol., 103, 3715-3725 .
[Guo 2017] Guo, H.; Yang, Y.; Ma, Y.; Liu, W.; Feng, J.; Luo, Z.; Lu, H.; Liu, C.; Yang, M.; Wang, Y.; Ma, L. A bifunctional type III polyketide synthase from raspberry (Rubus idaeus L.) with both chalcone synthase and benzalacetone synthase activity (2017), J. Plant Biochem. Biotechnol., 26, 80-90 .
[Lee 2016] Lee, D.; Lloyd, N.; Pretorius, I.; Borneman, A. Heterologous production of raspberry ketone in the wine yeast Saccharomyces cerevisiae via pathway engineering and synthetic enzyme fusion (2016), Microb. Cell Fact., 15, 49 .
[Wang 2016] Wang, J.; Wang, X.H.; Liu, X.; Li, J.; Shi, X.P.; Song, Y.L.; Zeng, K.W.; Zhang, L.; Tu, P.F.; Shi, S.P. Synthesis of unnatural 2-substituted quinolones and 1,3-diketones by a member of type III polyketide synthases from Huperzia serrata (2016), Org. Lett., 18, 3550-3553 .